N-eicosanoylglycinate (cpd41537) in ModelSEED biochemistry

formula C22H42NO3, charge -1; SMILES CCCCCCCCCCCCCCCCCCCC(=O)NCC(=O)[O-]; InChIKey MUNNIYAZGQGMQR-UHFFFAOYSA-M

Synonyms: (icosanoylamino)acetate; N-arachidoylglycinate

ChEBI 87391

Formed in:
- Glycine + Arachidic acid <=> H2O + N-eicosanoylglycinate (rxn52403)
- Glycine + Icosanoyl-CoA <=> CoA + H+ + N-eicosanoylglycinate (rxn52837)